NRF2 and Mitochondrial Function in Cancer and Cancer Stem Cells
NRF2 and Mitochondrial Function in Cancer and Cancer Stem Cells. Emiliano Panieri, et al. Cells. 2022 Aug;11(15):2401. PMC9367715, F1

Canonical pathway of KEAP1-dependent NRF2 degradation. Under unstimulated conditions, the interaction between KEAP1 and NRF2 favors its ubiquitination by the CUL3 ubiquitin E3 ligase complex and promotes NRF2 proteasomal degradation in the cytosol. In presence of ROS and other electrophiles, KEAP1 is modified and NRF2 escapes from degradation, enters into the nucleus, and transactivates a large number of cytoprotective genes after heterodimerization with members of the small Maf proteins.

Automatic matches of the figure's words to Homo sapiens gene names (unchecked): KEAP1, CUL3, RBX1
